Enzyme class EC 6.1.1.-: Ligases > Forming carbon-oxygen bonds > Ligases forming aminoacyl-tRNA and related compounds

Members:

- EC 6.1.1.1: tyrosine--tRNA ligase. tRNA(Tyr) + L-tyrosine + ATP = L-tyrosyl-tRNA(Tyr) + AMP + diphosphate + H(+)
- EC 6.1.1.2: tryptophan--tRNA ligase. tRNA(Trp) + L-tryptophan + ATP = L-tryptophyl-tRNA(Trp) + AMP + diphosphate + H(+)
- EC 6.1.1.3: threonine--tRNA ligase. tRNA(Thr) + L-threonine + ATP = L-threonyl-tRNA(Thr) + AMP + diphosphate + H(+)
- EC 6.1.1.4: leucine--tRNA ligase. tRNA(Leu) + L-leucine + ATP = L-leucyl-tRNA(Leu) + AMP + diphosphate
- EC 6.1.1.5: isoleucine--tRNA ligase. tRNA(Ile) + L-isoleucine + ATP = L-isoleucyl-tRNA(Ile) + AMP + diphosphate
- EC 6.1.1.6: lysine--tRNA ligase. tRNA(Lys) + L-lysine + ATP = L-lysyl-tRNA(Lys) + AMP + diphosphate
- EC 6.1.1.7: alanine--tRNA ligase. tRNA(Ala) + L-alanine + ATP = L-alanyl-tRNA(Ala) + AMP + diphosphate
- EC 6.1.1.8: Deleted entry
- EC 6.1.1.9: valine--tRNA ligase. tRNA(Val) + L-valine + ATP = L-valyl-tRNA(Val) + AMP + diphosphate
- EC 6.1.1.10: methionine--tRNA ligase. tRNA(Met) + L-methionine + ATP = L-methionyl-tRNA(Met) + AMP + diphosphate
- EC 6.1.1.11: serine--tRNA ligase. (1) tRNA(Ser) + L-serine + ATP = L-seryl-tRNA(Ser) + AMP + diphosphate + H(+). (2) tRNA(Sec) + L-serine + ATP = L-seryl-tRNA(Sec) + AMP + diphosphate + H(+)
- EC 6.1.1.12: aspartate--tRNA ligase. tRNA(Asp) + L-aspartate + ATP = L-aspartyl-tRNA(Asp) + AMP + diphosphate
- EC 6.1.1.13: D-alanine--poly(phosphoribitol) ligase. ATP + D-alanine + poly(ribitol phosphate) = AMP + diphosphate + O-D-alanyl-poly(ribitol phosphate)
- EC 6.1.1.14: glycine--tRNA ligase. tRNA(Gly) + glycine + ATP = glycyl-tRNA(Gly) + AMP + diphosphate
- EC 6.1.1.15: proline--tRNA ligase. tRNA(Pro) + L-proline + ATP = L-prolyl-tRNA(Pro) + AMP + diphosphate
- EC 6.1.1.16: cysteine--tRNA ligase. tRNA(Cys) + L-cysteine + ATP = L-cysteinyl-tRNA(Cys) + AMP + diphosphate
- EC 6.1.1.17: glutamate--tRNA ligase. tRNA(Glu) + L-glutamate + ATP = L-glutamyl-tRNA(Glu) + AMP + diphosphate
- EC 6.1.1.18: glutamine--tRNA ligase. tRNA(Gln) + L-glutamine + ATP = L-glutaminyl-tRNA(Gln) + AMP + diphosphate
- EC 6.1.1.19: arginine--tRNA ligase. tRNA(Arg) + L-arginine + ATP = L-arginyl-tRNA(Arg) + AMP + diphosphate
- EC 6.1.1.20: phenylalanine--tRNA ligase. tRNA(Phe) + L-phenylalanine + ATP = L-phenylalanyl-tRNA(Phe) + AMP + diphosphate + H(+)
- EC 6.1.1.21: histidine--tRNA ligase. tRNA(His) + L-histidine + ATP = L-histidyl-tRNA(His) + AMP + diphosphate + H(+)
- EC 6.1.1.22: asparagine--tRNA ligase. tRNA(Asn) + L-asparagine + ATP = L-asparaginyl-tRNA(Asn) + AMP + diphosphate + H(+)
- EC 6.1.1.23: aspartate--tRNA(Asn) ligase. tRNA(Asx) + L-aspartate + ATP = L-aspartyl-tRNA(Asx) + AMP + diphosphate
- EC 6.1.1.24: glutamate--tRNA(Gln) ligase. tRNA(Glx) + L-glutamate + ATP = L-glutamyl-tRNA(Glx) + AMP + diphosphate
- EC 6.1.1.25: Deleted entry
- EC 6.1.1.26: pyrrolysine--tRNA(Pyl) ligase. tRNA(Pyl) + L-pyrrolysine + ATP = L-pyrrolysyl-tRNA(Pyl) + AMP + diphosphate
- EC 6.1.1.27: O-phosphoserine--tRNA ligase. tRNA(Cys) + O-phospho-L-serine + ATP = O-phospho-L-seryl-tRNA(Cys) + AMP + diphosphate
- EC 6.1.1.28: Deleted entry
- EC 6.1.1.n1: Transferred entry: 6.3.1.13 (L-cysteine:1D-myo-inositol 2-amino-2-deoxy-alpha-D-glucopyranoside ligase)
- EC 6.1.1.n2: Transferred entry: 6.1.1.27 (O-phosphoserine--tRNA ligase)
